Vmn1r228 (MGI:MGI:2159624)
Organism: Mus musculus
Type: Gene Ontology causal activity model

Annotated activities:
- Vmn1r228 acts causally upstream of or within response to pheromone [sequence similarity: PMID 11802169]
- Vmn1r228 has pheromone binding [sequence similarity: PMID 11802169]
- Vmn1r228 has pheromone receptor activity [sequence similarity: PMID 11802169]
Other statements:
- Vmn1r228 (located in plasma membrane) [sequence similarity: PMID 11802169]